A biochemical reaction

## Equation
UDP-glucose + Alizarin <=> UDP + 1-Hydroxy-2-(beta-D-glucosyloxy)-9,10-anthraquinone

## Compounds
UDP (C00015, C9H14N2O12P2)
UDP-glucose (C00029, C15H24N2O17P2)
Alizarin (C01474, C14H8O4)
1-Hydroxy-2-(beta-D-glucosyloxy)-9,10-anthraquinone (C04719, C20H18O9)

## Substrate-product pairs
UDP / UDP-glucose (RC00005)
Alizarin / 1-Hydroxy-2-(beta-D-glucosyloxy)-9,10-anthraquinone (RC00171)

Name of this reaction: UDPglucose:1,2-dihydroxy-9,10-anthraquinone 2-O-beta-D-glucosyltransferase
KEGG reaction R03573

## Enzymes
alizarin 2-beta-glucosyltransferase (EC 2.4.1.103)

## Cross-references
RHEA: 20680
